Impact of AMXT 1501 on ATP synthase and glycolysis
Impact of Difluoromethylornithine and AMXT 1501 on Gene Expression and Capsule Regulation in Streptococcus pneumoniae. Moses B. Ayoola, et al. Biomolecules. 2024 Feb;14(2). PMC10887117, F5

Impact of AMXT 1501 on ATP synthase and glycolysis. AMXT 1501 significantly inhibits adenosine triphosphate (ATP) production. This is manifested by a pronounced downregulation of genes (shown in red) associated with the ATP synthase system, including SPD1334, SPD1337, SPD1338, SPD1339, and SPD1340, which encode essential components of the F0F1 ATP synthase subunits. The ATP synthase system, responsible for generating ATP from the transmembrane proton gradient, experiences significant suppression. In the glycolytic pathway, key enzymes encoded by SPD1823, SPD0445, SPD1468, and SPD1012, involved in converting glucose to pyruvate, are notably downregulated. These enzymes play a crucial role in ATP production during glycolysis. Observed changes in gene expression appear to be under the regulation of the two-component regulatory system (CiaRH: SPD0701 (3.7)/SPD0702 (3.9))
